# S-disulfanyl-L-cysteine oxidoreductase SoxD
KEGG ortholog K22622
Symbol: soxD
EC: 1.8.2.6

[Reactions catalysed]
  Thiosulfate + 5 H2O + 8 Ferricytochrome c <=> 2 Sulfate + 8 Ferrocytochrome c + 10 H+ (R10151)

[Pathways]
  Sulfur metabolism (map00920)
  Metabolic pathways (map01100)
  Microbial metabolism in diverse environments (map01120)
  Sulfur cycle (map01320)

[Modules]
  Sulfur oxidation, SOX system, thiosulfate => sulfate (M00595)

[Functional classification]
  Enzymes > 1. Oxidoreductases > 1.8  Acting on a sulfur group of donors > 1.8.2  With a cytochrome as acceptor > 1.8.2.6  S-disulfanyl-L-cysteine oxidoreductase

[Cross-references]
  COG: COG3258

[References]
  Bardischewsky F et al. Sulfur dehydrogenase of Paracoccus pantotrophus: the heme-2 domain of the molybdoprotein cytochrome c complex is dispensable for catalytic activity. Biochemistry 44:7024-34 (2005) doi:10.1021/bi047334b
